# ZBTB7A
Organism: Homo sapiens
Identifier: O95365
Protein name: Zinc finger and BTB domain-containing protein 7A

Regulation collected from pathway and interaction resources:
1. Signalling regulators without a cited paper, each activates ZBTB7A: PIK3CA [Cui2007, Wang]
2. hsa-miR-100 targets the mRNA of ZBTB7A [miRTarBase; PMID 26404754]
3. hsa-miR-125a targets the mRNA of ZBTB7A [miRTarBase; PMID 26713860]
4. hsa-miR-372-3p targets the mRNA of ZBTB7A [miRTarBase; PMID 32083004]
5. hsa-miR-99a targets the mRNA of ZBTB7A [miRTarBase; PMID 37498409]
6. Binding partners, no direction known: BCL6 [HPRD, Lit-BM-17; PMID 9927193]; KHDRBS1 [IntAct, Lit-BM-17; PMID 24514149]; RELA [BioGRID, Lit-BM-17; PMID 29813070, 15917220]; SP1 [BioGRID, HPRD; PMID 18368381, 33051436, 12004059]; ZBTB7A [BioGRID, HINT, HPRD; PMID 17189472, 21804610, 34592153, 36626981, 37013936, 9973611]

Intercellular roles and location: intracellular